Protein: Gsk3b (glycogen synthase kinase 3 beta)
Species: Rattus norvegicus
Database: PhosphoSitePlus regulatory sites
Protein type: EC 2.7.11.1; EC 2.7.11.26; KINASE; Kinase, protein; Protein kinase, CMGC; Protein kinase, Ser/Thr (non-receptor)
UniProt: P18266

Modified sites with a known effect (3):
- S9 phosphorylation: SGRPRTTsFAESCKP | function: protein stabilization; molecular association, regulation; intracellular localization; enzymatic activity, inhibited; activity, inhibited; phosphorylation | process: cell cycle regulation; apoptosis, altered; cell motility, induced; signaling pathway regulation; transcription, altered; autophagy, induced; cell growth, induced; apoptosis, inhibited; cytoskeletal reorganization; cell growth, altered | protein binding: 14-3-3 beta (induced) | PMID 11018058; 11094086; 11533051; 15073173; 17200689; 19801631; 20841359; 21702924; 21736902; 22039465; 22046442; 22228770; 33518533; 33575839; 33864097; 34577062; 35216064; 8816781
- K205 acetylation: LCDFGSAkQLVRGEP | domain Pkinase | process: transcription, induced | PMID 23292070
- Y216 phosphorylation: RGEPNVSyICSRYYR | domain Pkinase | function: enzymatic activity, induced | process: apoptosis, induced | PMID 10995469; 36371197; 8382613
